Reaction: NAD+ + 2 H2O + 1-Pyrroline <-> NADH + H+ + 4-Aminobutanoate (SABIO-RK)

Escherichia coli: aminobutyraldehyde dehydrogenase (EC 1.2.1.19), patD (P77674). Source: A pathway for putrescine catabolism in Escherichia coli (PMID 3510672).
  - 1-Pyrroline + NAD+ + H2O => NADH + 4-Aminobutanoate + H+
  - H2O + 1-Pyrroline + NAD+ => H+ + NADH + 4-Aminobutanoate
  values for mutant putrescine+, pH 5.4, 30.0 °C: Km(NAD+) 3.7e-05 M, Km(1-Pyrroline) 1.8e-05 M